Organism: Talaromyces purpureogenus CX11

Genes, in cluster order
- tlxA (BDC03463.1): 2OG-Fe(II)-dependent dioxygenase TlxA
- tlxB (BDC03464.1): acetyltransferase TlxB
- tlxC (BDC03465.1): non-heme iron enzyme TlxC
- tlxD (BDC03466.1): FAD-dependent monooxygenase TlxD
- tlxE (BDC03467.1): UbiA-like prenyltransferase TlxE
- tlxF (BDC03468.1): terpene cyclase TlxF
- tlxG (BDC03469.1): short-chain dehydrogenase/reductase TlxG
- tlxH (BDC03470.1): polyketide synthase TlxH
- tlxI (BDC03471.1): non-heme iron enzyme TlxI
- tlxJ (BDC03472.1): 2OG-Fe(II)-dependent dioxygenase TlxJ

References: PMID 34881885

The cluster makes talaromyolide E (FunBGCs FBGC00757).